MNXR163782: cyanuric acid amidohydrolase

Reaction: cyanurate (MNXM1100781) + H2O (WATER) = H(+) (MNXM1) + 1-carboxybiuret (MNXM746891)
Mass and charge balanced.
Compounds:
- cyanurate (MNXM1100781; chebi:38028), C3H3N3O3, charge 0, SMILES OC1=NC(O)=NC(O)=N1
- H2O (WATER; mnx:WATER), H2O, charge 0, SMILES [H]O[H]
- H(+) (MNXM1; mnx:PROTON), H, charge 1, SMILES [H+]
- 1-carboxybiuret (MNXM746891; chebi:142864), C3H4N3O4, charge -1, SMILES NC(=O)NC(=O)NC(=O)[O-]
EC numbers: 3.5.2.15 (cyanuric acid amidohydrolase)

The same reaction in each source database:
- KEGG R12332 (cyanuric acid amidohydrolase): Cyanuric acid + H2O <=> 1-Carboxybiuret
- MetaCyc RXN-20062: cyanuric acid + H2O => 1-carboxybiuret + H+
- Rhea 70363: cyanurate + H2O = 1-carboxybiuret + H(+)
